C21-steroid hormone metabolism in Bos taurus (Bovine)

Class: Lipid metabolism

Member: Cholesterol side-chain cleavage enzyme, mitochondrial, gene CYP11A1, UniProt P00189, EC 1.14.15.6
  6 reduced [adrenodoxin] + cholesterol + 3 O2 + 6 H(+) => 4-methylpentanal + pregnenolone + 6 oxidized [adrenodoxin] + 4 H2O [RHEA:35739] PMID:11412116
  2 reduced [adrenodoxin] + cholesterol + O2 + 2 H(+) => (22R)-hydroxycholesterol + 2 oxidized [adrenodoxin] + H2O [RHEA:34335] PMID:11412116
  (22R)-hydroxycholesterol + 2 reduced [adrenodoxin] + O2 + 2 H(+) => (20R,22R)-20,22-dihydroxycholesterol + 2 oxidized [adrenodoxin] + H2O [RHEA:34339] PMID:11412116
  (20R,22R)-20,22-dihydroxycholesterol + 2 reduced [adrenodoxin] + O2 + 2 H(+) => 4-methylpentanal + pregnenolone + 2 oxidized [adrenodoxin] + 2 H2O [RHEA:34343] PMID:11412116
  Cofactors: heme
  Location: Mitochondrion inner membrane; Peripheral membrane protein
  Function: A cytochrome P450 monooxygenase that catalyzes the side-chain hydroxylation and cleavage of cholesterol to pregnenolone, the precursor of most steroid hormones (PubMed:11412116). Catalyzes three sequential oxidation reactions of cholesterol, namely the hydroxylation at C22 followed with the hydroxylation at C20 to yield 20R,22R-hydroxycholesterol that is further cleaved between C20 and C22 to yield the C21-steroid pregnenolone and 4-methylpentanal (PubMed:11412116). Mechanistically, uses molecular oxygen inserting one oxygen atom into a substrate and reducing the second into a water molecule. Two electrons are provided by NADPH via a two-protein mitochondrial transfer system comprising flavoprotein FDXR (adrenodoxin/ferredoxin reductase) and nonheme iron-sulfur protein FDX1 or FDX2 (adrenodoxin/ferredoxin) (PubMed:11412116).
  Evidence for the pathway: experimental (PMID:11412116)
